wecG, UDP-N-acetyl-D-mannosaminuronic acid transferase (Escherichia coli K-12)
============================================================

Lipid-related gene in the LIPID MAPS Proteome Database (LMP007668). Gene ID 948301. UniProt P27836.

Synonyms: ECK3787; JW3770; rff; rffM
BioCyc pathways: enterobacterial common antigen biosynthesis
GO function: lipopolysaccharide N-acetylmannosaminouronosyltransferase activity (IEA); transferase activity, transferring hexosyl groups (IMP)
GO process: enterobacterial common antigen biosynthetic process (IMP)
Domains: UDP-ManNAcA_Trfase_WecG; WecB_TagA_CpsF